Distinct effects of TRAIL on the mitochondrial network in human cancer cells and normal cells: role of plasma membrane depolarization
Distinct effects of TRAIL on the mitochondrial network in human cancer cells and normal cells: role of plasma membrane depolarization. Yoshihiro Suzuki-Karasaki, et al. Oncotarget. 2015 Aug 28;6(25):21572-21588. PMC4673287, F8

In response to DR agonists such as TRAIL, tubular mitochondria in normal cells undergo Drp1-dependent fission and then fuse to restore the tubular network (upper panel). This may make normal cells resistant to the stress. On the other hand, in tumor cells, relatively higher levels of mitochondrial ROS (mROS) accumulation occur and then mROS evoke depolarization, which promotes mitochondrial fragmentation and clustering. Consequently, a smaller number of mitochondria can restore the tubular network through the fission-fusion homeostasis described above. Hence, this mitochondrial morphology homeostasis can be anti-apoptotic by counteracting pro-apoptotic (irreversible) mitochondrial network abnormalities, impairment of the Drp1-dependent fission by Drp1 knockdown or mdivi-1 accelerates mitochondrial fragmentation and clustering, and cell death. mROS accumulation also causes mitochondrial membrane potential (MMP) collapse, resulting in the opening of the mitochondrial permeability transition pore (mPTP), mitochondrial swelling and collapse of mitochondrial integrity, a central gatekeeper of the intrinsic apoptosis pathway. Mitochondrial swelling and depolarization may cooperatively facilitate the formation and clustering of damaged punctate mitochondria. Either or both of mitochondrial fragmentation and clustering may promote apoptotic cell death.

Possible Homo sapiens genes, matched automatically to the figure's text: MMP19, MMP15, MMP17, MMP9, MMP16, MMP21, MMP14, MMP2, MMP24, TNFSF10, MMP1, MMP10, MMP3, MMP25, MMP11, MMP12, MMP28, MMP23B, MMP20, MMP13, MMP27, MMP7, MMP8
